Category: Adaptor related protein complex 2
Organism: Homo sapiens
Source: HGNC, mainclass

Members (5):
AP2A1, AP2A2, AP2B1, AP2M1, AP2S1